Text mining of the figure suggests these Mus musculus genes: Smad2, Smad3, Tgfbr2

Caption: Chinese medicines may attenuate renal fibrosis in diabetic nephropathy by restraining TGF-β/Smad signaling pathways and regulating JAK/STAT/SOCS signaling pathway.
Paper: Clinical efficacies, underlying mechanisms and molecular targets of Chinese medicines for diabetic nephropathy treatment and management. Guoyi Tang, et al. Acta Pharm Sin B. 2021 Sep;11(9):2749-2767. PMC8463270, F4
Pathway figure: Clinical efficacies, underlying mechanisms and molecular targets of Chinese medicines for diabetic nephropathy treatment and management
